Dicer1 (MGI:MGI:2177178)
GO-CAM causal activity model. Organism: Mus musculus, Metazoa.

Annotated activities:
- Dicer1 has miRNA binding [direct assay: PMID 18604195]
- Dicer1 acts causally upstream of or within positive regulation of gene expression (input Gli1) [mutant phenotype: PMID 16682203]
- Dicer1 acts causally upstream of or within epidermis morphogenesis (results in morphogenesis of epidermis) [mutant phenotype: PMID 16682203]
- Dicer1 acts causally upstream of or within regulation of neurogenesis [mutant phenotype: PMID 18184563]
- Dicer1 acts causally upstream of or within regulation of myelination [mutant phenotype: PMID 20223197]
- Dicer1 acts causally upstream of or within anatomical structure development (occurs in pituitary gland) [mutant phenotype: PMID 22844247]
- Dicer1 acts causally upstream of or within regulation of regulatory T cell differentiation [mutant phenotype: PMID 18725527]
- Dicer1 acts causally upstream of or within regulation of miRNA metabolic process [mutant phenotype: PMID 17613256]
- Dicer1 acts causally upstream of or within regulation of oligodendrocyte differentiation [mutant phenotype: PMID 20223197]
- Dicer1 acts causally upstream of or within post-embryonic development [mutant phenotype: PMID 16682203]
- Dicer1 acts causally upstream of or within regulation of inflammatory response [mutant phenotype: PMID 18725527]
- Dicer1 acts causally upstream of or within positive regulation of gene expression (input Shh) [mutant phenotype: PMID 16682203]
- Dicer1 acts causally upstream of or within negative regulation of glial cell proliferation [mutant phenotype: PMID 20805985]
- Dicer1 acts causally upstream of or within regulation of enamel mineralization [mutant phenotype: PMID 20102707]
- Dicer1 acts causally upstream of or within spleen development (results in development of spleen) [mutant phenotype: PMID 21307095]
- Dicer1 acts causally upstream of or within regulation of RNA metabolic process [mutant phenotype: PMID 17613256]
- Dicer1 acts causally upstream of or within positive regulation of gene expression (input Sox9) [mutant phenotype: PMID 16682203]
- Dicer1 acts causally upstream of or within cartilage development [mutant phenotype: PMID 21098571]
- Dicer1 acts causally upstream of or within miRNA processing [mutant phenotype: PMID 15713842]
- Dicer1 acts causally upstream of or within cardiac muscle cell development (occurs in left atrium; results in development of cardiac muscle cell) [mutant phenotype: PMID 18256189]
- Dicer1 acts causally upstream of or within hair follicle development (results in development of hair follicle) [mutant phenotype: PMID 16682203]
- Dicer1 acts causally upstream of or within multicellular organism growth [mutant phenotype: PMID 16682203]
- Dicer1 acts causally upstream of or within regulatory ncRNA-mediated post-transcriptional gene silencing [mutant phenotype: PMID 15713842]
- Dicer1 acts causally upstream of or within positive regulation of myelination [mutant phenotype: PMID 20805985]
- Dicer1 acts causally upstream of or within digestive tract development (results in development of stomach) [mutant phenotype: PMID 21307095]
- Dicer1 acts causally upstream of or within defense response to virus [mutant phenotype: PMID 17613256]
- Dicer1 acts causally upstream of or within cell population proliferation (acts on population of extraembryonic cell; acts on population of trophoblast cell) [mutant phenotype: PMID 20708584]
- Dicer1 acts causally upstream of or within siRNA processing [direct assay: PMID 14528307]
- Dicer1 acts causally upstream of or within miRNA processing (occurs in fibroblast) [mutant phenotype: PMID 16040801]
- Dicer1 acts causally upstream of or within intestinal epithelial cell development (occurs in intestine) [genetic interaction: PMID 21307095]
- Dicer1 acts causally upstream of or within pre-miRNA processing (occurs in embryonic stem cell) [direct assay: PMID 18604195]
- Dicer1 acts causally upstream of or within spermatogonial cell division [mutant phenotype: PMID 18320056]
- Dicer1 acts causally upstream of or within regulation of muscle cell apoptotic process [mutant phenotype: PMID 22358842]
- Dicer1 acts causally upstream of or within regulation of viral genome replication [mutant phenotype: PMID 17613256]
- Dicer1 acts causally upstream of or within trophectodermal cell proliferation [mutant phenotype: PMID 20708584]
- Dicer1 acts causally upstream of or within regulation of cell cycle [mutant phenotype: PMID 20708584]
- Dicer1 acts causally upstream of or within inner ear receptor cell development [mutant phenotype: PMID 19416898]
- Dicer1 acts causally upstream of or within miRNA processing (occurs in skin) [mutant phenotype: PMID 16462742]
- Dicer1 acts causally upstream of or within hair follicle morphogenesis [mutant phenotype: PMID 16682203]
- Dicer1 acts causally upstream of or within positive regulation of gene expression [mutant phenotype: PMID 21098571]
- Dicer1 acts causally upstream of or within regulation of neuron differentiation [mutant phenotype: PMID 17761882, PMID 18997113]
- Dicer1 acts causally upstream of or within stem cell population maintenance (occurs in embryo; acts on population of stem cell) [mutant phenotype: PMID 14528307]
- Dicer1 acts causally upstream of or within positive regulation of miRNA metabolic process [mutant phenotype: PMID 20975942]
- Dicer1 acts causally upstream of or within mRNA stabilization [mutant phenotype: PMID 22844247]
- Dicer1 acts causally upstream of or within myoblast differentiation involved in skeletal muscle regeneration [mutant phenotype: PMID 22358842]
- Dicer1 acts causally upstream of or within hair follicle cell proliferation (occurs in hair follicle) [mutant phenotype: PMID 16682203]
- Dicer1 acts causally upstream of or within RNA processing [direct assay: PMID 14528307]
- Dicer1 acts causally upstream of or within positive regulation of gene expression (input Notch1) [mutant phenotype: PMID 16682203]
- Dicer1 acts causally upstream of or within olfactory bulb interneuron differentiation (results in acquisition of features of olfactory receptor cell) [mutant phenotype: PMID 18184563]
- Dicer1 acts causally upstream of or within pericentric heterochromatin formation [mutant phenotype: PMID 15713842]
- Dicer1 acts causally upstream of or within branching morphogenesis of an epithelial tube (occurs in EMAP:4604) [mutant phenotype: PMID 16452165]
- Dicer1 acts causally upstream of or within cardiac neural crest cell development involved in outflow tract morphogenesis [mutant phenotype: PMID 21098571]
- Dicer1 acts causally upstream of or within regulation of cell differentiation [mutant phenotype: PMID 20102707]
- Dicer1 acts causally upstream of or within cerebral cortex development (results in development of cerebral cortex) [mutant phenotype: PMID 18997113]
- Dicer1 acts causally upstream of or within zygote asymmetric cell division (input blastoderm cell) [mutant phenotype: PMID 17369397]
- Dicer1 acts causally upstream of or within regulation of stem cell differentiation [mutant phenotype: PMID 15713842]
- Dicer1 acts causally upstream of or within regulation of odontogenesis of dentin-containing tooth [mutant phenotype: PMID 20102707]
- Dicer1 acts causally upstream of or within positive regulation of gene expression (input Krt15) [mutant phenotype: PMID 16682203]
- Dicer1 acts causally upstream of or within reproductive structure development [mutant phenotype: PMID 22701646]
- Dicer1 acts causally upstream of or within lung development (results in development of lung) [mutant phenotype: PMID 16452165]
- Dicer1 acts causally upstream of or within embryonic limb morphogenesis [mutant phenotype: PMID 16040801]
- Dicer1 acts causally upstream of or within regulation of gene expression [mutant phenotype: PMID 21573140]
- Dicer1 acts causally upstream of or within spindle assembly (occurs in oocyte) [mutant phenotype: PMID 17369397]
- Dicer1 acts causally upstream of or within ganglion development [mutant phenotype: PMID 21098571]
- Dicer1 acts causally upstream of or within embryonic hindlimb morphogenesis (results in morphogenesis of hindlimb) [mutant phenotype: PMID 16319892]
- Dicer1 acts causally upstream of or within angiogenesis [mutant phenotype: PMID 15613470]
- Dicer1 acts causally upstream of or within spinal cord motor neuron differentiation [mutant phenotype: PMID 21338882]
- Dicer1 acts causally upstream of or within cardiac muscle cell development (occurs in heart left ventricle; results in development of cardiac muscle cell) [mutant phenotype: PMID 18256189]
Other statements:
- Dicer1 (located in cytoplasm) [direct assay: PMID 24209619]
- Dicer1 (part of RISC complex) [direct assay: PMID 22503104]